# UNK
Organism: Homo sapiens
Identifier: Q9C0B0
Protein name: RING finger protein unkempt homolog

Regulation collected from pathway and interaction resources:
BIRC6+RPS27A complex activates UNK [SIGNOR; PMID 34199813]
BIRC6+UBA52 complex activates UNK [SIGNOR; PMID 34199813]
BIRC6+UBB complex activates UNK [SIGNOR; PMID 34199813]
BIRC6+UBC complex activates UNK [SIGNOR; PMID 34199813]
RPS27A+UBE2A complex activates UNK [SIGNOR; PMID 34199813]
RPS27A+UBE2B complex activates UNK [SIGNOR; PMID 34199813]
RPS27A+UBE2C complex activates UNK [SIGNOR; PMID 34199813]
RPS27A+UBE2D1 complex activates UNK [SIGNOR; PMID 34199813]
RPS27A+UBE2D2 complex activates UNK [SIGNOR; PMID 34199813]
RPS27A+UBE2D3 complex activates UNK [SIGNOR; PMID 34199813]
RPS27A+UBE2D4 complex activates UNK [SIGNOR; PMID 34199813]
RPS27A+UBE2E1 complex activates UNK [SIGNOR; PMID 34199813]
RPS27A+UBE2E2 complex activates UNK [SIGNOR; PMID 34199813]
RPS27A+UBE2E3 complex activates UNK [SIGNOR; PMID 34199813]
RPS27A+UBE2G1 complex activates UNK [SIGNOR; PMID 34199813]
RPS27A+UBE2G2 complex activates UNK [SIGNOR; PMID 34199813]
RPS27A+UBE2H complex activates UNK [SIGNOR; PMID 34199813]
RPS27A+UBE2I complex activates UNK [SIGNOR; PMID 34199813]
RPS27A+UBE2J1 complex activates UNK [SIGNOR; PMID 34199813]
RPS27A+UBE2J2 complex activates UNK [SIGNOR; PMID 34199813]
RPS27A+UBE2K complex activates UNK [SIGNOR; PMID 34199813]
RPS27A+UBE2L3 complex activates UNK [SIGNOR; PMID 34199813]
RPS27A+UBE2L5 complex activates UNK [SIGNOR; PMID 34199813]
RPS27A+UBE2L6 complex activates UNK [SIGNOR; PMID 34199813]
RPS27A+UBE2M complex activates UNK [SIGNOR; PMID 34199813]
RPS27A+UBE2N complex activates UNK [SIGNOR; PMID 34199813]
RPS27A+UBE2NL complex activates UNK [SIGNOR; PMID 34199813]
RPS27A+UBE2Q1 complex activates UNK [SIGNOR; PMID 34199813]
RPS27A+UBE2Q2 complex activates UNK [SIGNOR; PMID 34199813]
RPS27A+UBE2R2 complex activates UNK [SIGNOR; PMID 34199813]
RPS27A+UBE2S complex activates UNK [SIGNOR; PMID 34199813]
RPS27A+UBE2T complex activates UNK [SIGNOR; PMID 34199813]
RPS27A+UBE2U complex activates UNK [SIGNOR; PMID 34199813]
RPS27A+UBE2V1 complex activates UNK [SIGNOR; PMID 34199813]
RPS27A+UBE2V2 complex activates UNK [SIGNOR; PMID 34199813]
RPS27A+UBE2W complex activates UNK [SIGNOR; PMID 34199813]
RPS27A+UBE2Z complex activates UNK [SIGNOR; PMID 34199813]
UBA52+UBE2A complex activates UNK [SIGNOR; PMID 34199813]
UBA52+UBE2B complex activates UNK [SIGNOR; PMID 34199813]
UBA52+UBE2C complex activates UNK [SIGNOR; PMID 34199813]
UBA52+UBE2D1 complex activates UNK [SIGNOR; PMID 34199813]
UBA52+UBE2D2 complex activates UNK [SIGNOR; PMID 34199813]
UBA52+UBE2D3 complex activates UNK [SIGNOR; PMID 34199813]
UBA52+UBE2D4 complex activates UNK [SIGNOR; PMID 34199813]
UBA52+UBE2E1 complex activates UNK [SIGNOR; PMID 34199813]
UBA52+UBE2E2 complex activates UNK [SIGNOR; PMID 34199813]
UBA52+UBE2E3 complex activates UNK [SIGNOR; PMID 34199813]
UBA52+UBE2G1 complex activates UNK [SIGNOR; PMID 34199813]
UBA52+UBE2G2 complex activates UNK [SIGNOR; PMID 34199813]
UBA52+UBE2H complex activates UNK [SIGNOR; PMID 34199813]
UBA52+UBE2I complex activates UNK [SIGNOR; PMID 34199813]
UBA52+UBE2J1 complex activates UNK [SIGNOR; PMID 34199813]
UBA52+UBE2J2 complex activates UNK [SIGNOR; PMID 34199813]
UBA52+UBE2K complex activates UNK [SIGNOR; PMID 34199813]
UBA52+UBE2L3 complex activates UNK [SIGNOR; PMID 34199813]
UBA52+UBE2L5 complex activates UNK [SIGNOR; PMID 34199813]
UBA52+UBE2L6 complex activates UNK [SIGNOR; PMID 34199813]
UBA52+UBE2M complex activates UNK [SIGNOR; PMID 34199813]
UBA52+UBE2N complex activates UNK [SIGNOR; PMID 34199813]
UBA52+UBE2NL complex activates UNK [SIGNOR; PMID 34199813]
UBA52+UBE2Q1 complex activates UNK [SIGNOR; PMID 34199813]
UBA52+UBE2Q2 complex activates UNK [SIGNOR; PMID 34199813]
UBA52+UBE2R2 complex activates UNK [SIGNOR; PMID 34199813]
UBA52+UBE2S complex activates UNK [SIGNOR; PMID 34199813]
UBA52+UBE2T complex activates UNK [SIGNOR; PMID 34199813]
UBA52+UBE2U complex activates UNK [SIGNOR; PMID 34199813]
UBA52+UBE2V1 complex activates UNK [SIGNOR; PMID 34199813]
UBA52+UBE2V2 complex activates UNK [SIGNOR; PMID 34199813]
UBA52+UBE2W complex activates UNK [SIGNOR; PMID 34199813]
UBA52+UBE2Z complex activates UNK [SIGNOR; PMID 34199813]
UBB+UBE2A complex activates UNK [SIGNOR; PMID 34199813]
UBB+UBE2B complex activates UNK [SIGNOR; PMID 34199813]
UBB+UBE2C complex activates UNK [SIGNOR; PMID 34199813]
UBB+UBE2D1 complex activates UNK [SIGNOR; PMID 34199813]
UBB+UBE2D2 complex activates UNK [SIGNOR; PMID 34199813]
UBB+UBE2D3 complex activates UNK [SIGNOR; PMID 34199813]
UBB+UBE2D4 complex activates UNK [SIGNOR; PMID 34199813]
UBB+UBE2E1 complex activates UNK [SIGNOR; PMID 34199813]
UBB+UBE2E2 complex activates UNK [SIGNOR; PMID 34199813]
UBB+UBE2E3 complex activates UNK [SIGNOR; PMID 34199813]
UBB+UBE2G1 complex activates UNK [SIGNOR; PMID 34199813]
UBB+UBE2G2 complex activates UNK [SIGNOR; PMID 34199813]
UBB+UBE2H complex activates UNK [SIGNOR; PMID 34199813]
UBB+UBE2I complex activates UNK [SIGNOR; PMID 34199813]
UBB+UBE2J1 complex activates UNK [SIGNOR; PMID 34199813]
UBB+UBE2J2 complex activates UNK [SIGNOR; PMID 34199813]
UBB+UBE2K complex activates UNK [SIGNOR; PMID 34199813]
UBB+UBE2L3 complex activates UNK [SIGNOR; PMID 34199813]
UBB+UBE2L5 complex activates UNK [SIGNOR; PMID 34199813]
UBB+UBE2L6 complex activates UNK [SIGNOR; PMID 34199813]
UBB+UBE2M complex activates UNK [SIGNOR; PMID 34199813]
UBB+UBE2N complex activates UNK [SIGNOR; PMID 34199813]
UBB+UBE2NL complex activates UNK [SIGNOR; PMID 34199813]
UBB+UBE2Q1 complex activates UNK [SIGNOR; PMID 34199813]
UBB+UBE2Q2 complex activates UNK [SIGNOR; PMID 34199813]
UBB+UBE2R2 complex activates UNK [SIGNOR; PMID 34199813]
UBB+UBE2S complex activates UNK [SIGNOR; PMID 34199813]
UBB+UBE2T complex activates UNK [SIGNOR; PMID 34199813]
UBB+UBE2U complex activates UNK [SIGNOR; PMID 34199813]
UBB+UBE2V1 complex activates UNK [SIGNOR; PMID 34199813]
UBB+UBE2V2 complex activates UNK [SIGNOR; PMID 34199813]
UBB+UBE2W complex activates UNK [SIGNOR; PMID 34199813]
UBB+UBE2Z complex activates UNK [SIGNOR; PMID 34199813]
UBC+UBE2A complex activates UNK [SIGNOR; PMID 34199813]
UBC+UBE2B complex activates UNK [SIGNOR; PMID 34199813]
UBC+UBE2C complex activates UNK [SIGNOR; PMID 34199813]
UBC+UBE2D1 complex activates UNK [SIGNOR; PMID 34199813]
UBC+UBE2D2 complex activates UNK [SIGNOR; PMID 34199813]
UBC+UBE2D3 complex activates UNK [SIGNOR; PMID 34199813]
UBC+UBE2D4 complex activates UNK [SIGNOR; PMID 34199813]
UBC+UBE2E1 complex activates UNK [SIGNOR; PMID 34199813]
UBC+UBE2E2 complex activates UNK [SIGNOR; PMID 34199813]
UBC+UBE2E3 complex activates UNK [SIGNOR; PMID 34199813]
UBC+UBE2G1 complex activates UNK [SIGNOR; PMID 34199813]
UBC+UBE2G2 complex activates UNK [SIGNOR; PMID 34199813]
UBC+UBE2H complex activates UNK [SIGNOR; PMID 34199813]
UBC+UBE2I complex activates UNK [SIGNOR; PMID 34199813]
UBC+UBE2J1 complex activates UNK [SIGNOR; PMID 34199813]
UBC+UBE2J2 complex activates UNK [SIGNOR; PMID 34199813]
UBC+UBE2K complex activates UNK [SIGNOR; PMID 34199813]
UBC+UBE2L3 complex activates UNK [SIGNOR; PMID 34199813]
UBC+UBE2L5 complex activates UNK [SIGNOR; PMID 34199813]
UBC+UBE2L6 complex activates UNK [SIGNOR; PMID 34199813]
UBC+UBE2M complex activates UNK [SIGNOR; PMID 34199813]
UBC+UBE2N complex activates UNK [SIGNOR; PMID 34199813]
UBC+UBE2NL complex activates UNK [SIGNOR; PMID 34199813]
UBC+UBE2Q1 complex activates UNK [SIGNOR; PMID 34199813]
UBC+UBE2Q2 complex activates UNK [SIGNOR; PMID 34199813]
UBC+UBE2R2 complex activates UNK [SIGNOR; PMID 34199813]
UBC+UBE2S complex activates UNK [SIGNOR; PMID 34199813]
UBC+UBE2T complex activates UNK [SIGNOR; PMID 34199813]
UBC+UBE2U complex activates UNK [SIGNOR; PMID 34199813]
UBC+UBE2V1 complex activates UNK [SIGNOR; PMID 34199813]
UBC+UBE2V2 complex activates UNK [SIGNOR; PMID 34199813]
UBC+UBE2W complex activates UNK [SIGNOR; PMID 34199813]
UBC+UBE2Z complex activates UNK [SIGNOR; PMID 34199813]
FOXP3 (Forkhead box protein P3) regulates transcription of UNK [HTRIdb; PMID 20554955]

Intercellular roles and location: intracellular